ALG14, N-acetylglucosaminyldiphosphodolichol N-acetylglucosaminyltransferase anchoring subunit ALG14 (Saccharomyces cerevisiae S288c)

Lipid-related gene in the LIPID MAPS Proteome Database (LMP007381). Gene ID 852362. UniProt P38242.

Synonyms: -
Alternate names: N-acetylglucosaminyldiphosphodolichol N-acetylglucosaminyltransferase anchoring subunit ALG14
Function: Involved in protein N-glycosylation. Essential for the second step of the dolichol-linked oligosaccharide pathway. Anchors the catalytic subunit ALG13 to the ER. {ECO:0000269 PubMed:15615718, ECO:0000269 PubMed:16100110}.
Similarity: Belongs to the ALG14 family. {ECO:0000305}.
Subcellular Location: Endoplasmic reticulum membrane; Single-pass membrane protein. Nucleus membrane; Single-pass membrane protein.
Subunit: Heterodimer with ALG13 to form a functional enzyme.
KEGG pathways: N-Glycan biosynthesis; Various types of N-glycan biosynthesis
GO function: protein anchor (IMP)
GO process: dolichol-linked oligosaccharide biosynthetic process (IDA)
GO component: UDP-N-acetylglucosamine transferase complex (IPI); integral component of endoplasmic reticulum membrane (IDA); intrinsic component of endoplasmic reticulum membrane (IDA); nuclear outer membrane-endoplasmic reticulum membrane network (IDA); nucleus (IEA)
Domains: Oligosaccharide biosynthesis protein Alg14-like